Enzyme: scyllo-inositol 2-dehydrogenase (NADP+)
EC 1.1.1.371
Class: Oxidoreductases > Acting on the CH-OH group of donors > With NAD+ or NADP+ as acceptor
Systematic name: scyllo-inositol:NADP+ 2-oxidoreductase
Also called: iolW (gene name)

Reaction
* scyllo-inositol + NADP+ = 2,4,6/3,5-pentahydroxycyclohexanone + NADPH + H+

Reactions in KEGG
* scyllo-Inositol + NADP+ <=> 2,4,6/3,5-Pentahydroxycyclohexanone + NADPH + H+ (R09954)

Substrates
* scyllo-inositol; NADP+

Products
* 2,4,6/3,5-pentahydroxycyclohexanone; NADPH; H+

Pathways
* Inositol phosphate metabolism (map00562)
* Metabolic pathways (map01100)
* Microbial metabolism in diverse environments (map01120)

Comment
* The enzyme, found in the bacterium Bacillus subtilis, has no activity with NAD+ [cf. EC 1.1.1.370, scyllo-inositol 2-dehydrogenase (NAD+)].

Orthologs
* scyllo-inositol 2-dehydrogenase (NADP+) (iolW, K16044)

History
* EC 1.1.1.371 created 2014

References
* Morinaga T et al. Identification of two scyllo-inositol dehydrogenases in Bacillus subtilis. Microbiology 156:1538-46 (2010) PMID:20133360
